EC 1.14.14.19: steroid 17alpha-monooxygenase (BRENDA) (part 2 of 6)
Reaction: a C21-steroid + [reduced NADPH-hemoprotein reductase] + O2 = a 17alpha-hydroxy-C21-steroid + [oxidized NADPH-hemoprotein reductase] + H2O

Sheets, J.J.; Zuber, M.X.; McCarthy, J.L.; Vickery, L.E.; Waterman, M.R. Discriminatory inhibition of adrenocortical 17alpha-hydroxylase activity by inhibitors of cholesterol side chain cleavage cytochrome P-450 (1985), Arch. Biochem. Biophys., 242, 297-305.
Organisms: Bos taurus
Natural substrates and products: pregnenolone + AH2 + O2 -> 17alpha-hydroxypregnenolone + A + H2O; progesterone + [reduced NADPH-hemoprotein reductase] + O2 -> 17alpha-hydroxyprogesterone + [oxidized NADPH-hemoprotein reductase] + H2O (product: product eliminates at C20,21 acetate to yield androstenedione)
Cofactors: NADPH
Metals and ions: Fe3+ (heme)
Inhibitors (-): 22-Amino-23,24-bisnor-5-cholen-3beta-ol (type II competitive inhibitor)
Ki: 0.000029 mM for 22-Amino-23,24-bisnor-5-cholen-3beta-ol (17alpha-hydroxylase activity)
Localisation: microsome (endoplasmic reticulum)
Source tissue: adrenal gland
pH optimum: 7.4 (assay at)
Temperature optimum: 25 °C (assay at)

Shinzawa, K.; Kominami, S.; Takemori, S. Studies on cytochrome P-450 (P-450 17alpha,lyase) from guinea pig adrenal microsomes. Dual function of a single enzyme and effect of cytochrome b5 (1985), Biochim. Biophys. Acta, 833, 151-160.
Organisms: Cavia porcellus
Cofactors: NADPH
Activators (+): cytochrome b5 (above pH 6.3-6.5 stimulates 17alpha-hydrolase and c17,20-lyase activity)
Inhibitors (-): cytochrome b5 (supresses 17alpha-hydrolase and C17,20-lyase activity below pH 6.3-6.5)
Localisation: microsome
Source tissue: adrenal gland
pH optimum: 6.1 (both 17alpha-hydroxylation and C17,20-lyase actiivty); 6.6 (C17,20-lyase activity after addition of cytochrome b5); 7 (17alpha-hydroxylation after addition of cytochrome b5)

Nakajin, S.; Shinoda, M.; Haniu, M.; Shively, J.E.; Hall, P.F. C21 steroid side chain cleavage enzyme from porcine adrenal microsomes. Purification and characterization of the 17alpha-hydroxylase/C17,20-lyase cytochrome P-450 (1984), J. Biol. Chem., 259, 3971-3976.
Organisms: Sus scrofa
Natural substrates and products: pregnenolone + AH2 + O2 -> 17alpha-hydroxypregnenolone + A + H2O (product: product eliminates at C20,21 acetate to yield dehydroepiandrosterone); progesterone + [reduced NADPH-hemoprotein reductase] + O2 -> 17alpha-hydroxyprogesterone + [oxidized NADPH-hemoprotein reductase] + H2O (product: product eliminates at C20,21 acetate to yield androstenedione)
Cofactors: NADPH
Metals and ions: Fe3+ (heme content more than 0.8 nM/nM protein)
Inhibitors (-): sodium cholate
KM: 0.0008 mM for pregnenolone (adrenal gland); 0.0009 mM for 17alpha-hydroxypregnenolone (adrenal gland); 0.0018 mM for progesterone (adrenal gland); 0.0025 mM for 17alpha-hydroxyprogesterone (adrenal gland)
Localisation: microsome
Source tissue: adrenal gland (little lyase activity); testis (greater lyase than hydroxylase activity)
Molecular weight: 54000 Da (SDS-PAGE)
Storage: -70°C, 0.2% Emulgen 913 v/v and 20% glycerol v/v, 6 months, no detectable loss of activity

Nakajin, S.; Shinoda, M.; Hall, P.F. Purification and properties of 17alpha-hydroxylase from microsomes of pig adrenal: a second C21 side-chain cleavage system (1983), Biochem. Biophys. Res. Commun., 111, 512-517.
Organisms: Sus scrofa
Natural substrates and products: progesterone + [reduced NADPH-hemoprotein reductase] + O2 -> 17alpha-hydroxyprogesterone + [oxidized NADPH-hemoprotein reductase] + H2O (product: product eliminates at C20,21 acetate to yield androstenedione)
Metals and ions: Fe3+ (11.1 nM heme per mg protein)
Localisation: microsome
Source tissue: adrenal gland
Molecular weight: 53000 Da (SDS-PAGE)

Nakajin, S.; Shively, J.E.; Yuan, P.M.; Hall, P.F. Microsomal cytochrome P-450 from neonatal pig testis: two enzymatic activities (17alpha-hydroxylase and c17,20-lyase) associated with one protein (1981), Biochemistry, 20, 4037-4042.
Organisms: Sus scrofa
Natural substrates and products: progesterone + [reduced NADPH-hemoprotein reductase] + O2 -> 17alpha-hydroxyprogesterone + [oxidized NADPH-hemoprotein reductase] + H2O (product: product eliminates at C20,21 acetate to yield androstenedione)
Inhibitors (-): 3-(6-Chloro-3-methyl-2-indenyl)pyridine (competitive inhibitor); 4-chloro-3,4-dihydro-2-(3-pyridyl)-1-(2H)-naphthalenone (competitive inhibitor); CO
Ki: 0.00004 mM for 3-(6-Chloro-3-methyl-2-indenyl)pyridine; 0.0003 mM for 4-chloro-3,4-dihydro-2-(3-pyridyl)-1-(2H)-naphthalenone
Source tissue: testis (neonatal)
Post-translational modification: glycoprotein (three glucosamine residues per molecule)
pH optimum: 7.3
Temperature optimum: 37 °C
Temperature range: 30-44 °C (hydroxylase and lyase activity decrease proportionally)

Nakajin, S.; Hall, P.F. Microsomal cytochrome P-450 from neonatal pig testis. Purification and properties of A C21 steroid side-chain cleavage system (17alpha-hydroxylase-C17,20 lyase) (1981), J. Biol. Chem., 256, 3871-3876.
Organisms: Sus scrofa
Cofactors: NADPH
Metals and ions: Fe3+ (8 nM per mg protein)
KM: 0.0015 mM for progesterone; 0.0024 mM for 17alpha-hydroxyprogesterone
Specific activity: 0.008 µmol/min/mg (lyase activity); 0.023 µmol/min/mg (hydroxylase activity)
Localisation: microsome (membrane-bound)
Source tissue: testis
Post-translational modification: glycoprotein; phospholipoprotein (40 nmol phospholipid per mg of protein)
Subunits: monomer (alpha, 1 * 59000)
Molecular weight: 59000 Da (SDS-PAGE and denaturating gel filtration)
pH optimum: 7.3
Temperature optimum: 37 °C
Storage: -70°C, 0.2% Emulgen 913 v/v and 20% glycerol v/v, 6 months, no detectable loss of activity

Fevold, H.R.; Wilson, P.L.; Slanina, S.M. ACTH-stimulated rabbit adrenal 17alpha-hydroxylase. Kinetic properties and a comparison with those of 3beta-hydroxysteroid dehydrogenase (1978), J. Steroid Biochem., 9, 1033-1041.
Organisms: Oryctolagus cuniculus
Natural substrates and products: pregnenolone + AH2 + O2 -> 17alpha-hydroxypregnenolone + A + H2O; progesterone + [reduced NADPH-hemoprotein reductase] + O2 -> 17alpha-hydroxyprogesterone + [oxidized NADPH-hemoprotein reductase] + H2O
Cofactors: NADPH
Source tissue: adrenal gland

Fan, D.F.; Oshima, H.; Troen, B.R.; Troen, P. Studies of the human testis. IV. Testicular 20alpha-hydroxysteroid dehydrogenase and steroid 17alpha-hydroxylase (1974), Biochim. Biophys. Acta, 360, 88-99.
Organisms: Homo sapiens
Natural substrates and products: pregnenolone + AH2 + O2 -> 17alpha-hydroxypregnenolone + A + H2O; progesterone + [reduced NADPH-hemoprotein reductase] + O2 -> 17alpha-hydroxyprogesterone + [oxidized NADPH-hemoprotein reductase] + H2O
Cofactors: NADPH
Inhibitors (-): pregnenolone; progesterone
Ki: 0.0008 mM for pregnenolone (competitive substrate with progesterone); 0.0032 mM for progesterone (competitive substrate with pregnenolone)
KM: 0.0023 mM for progesterone; 0.0025 mM for pregnenolone
Localisation: microsome
Source tissue: testis
pH optimum: 6.9-8.5 (for 17alpha-hydroxylation of pregnenolone); 8.5 (for 17alpha-hydroxylation of progesterone)
Storage: -20°C, 0.25 M sucrose, pH 7.4, 2 months

Namiki, M.; Kitamura, M.; Buczko, E.; Dufau, M.L. Rat testis P-45017alpha cDNA: the deduced amino acid sequence, expression and secondary structural configuration (1988), Biochem. Biophys. Res. Commun., 157, 705-712.
Organisms: Rattus norvegicus
Subunits: monomer (alpha, 1 * 57000)
Molecular weight: 57000 Da

Gupta, M.K.; Guryev, O.L.; Auchus, R.J. 5alpha-reduced C21 steroids are substrates for human cytochrome P450c17 (2003), Arch. Biochem. Biophys., 418, 151-160.
Organisms: Homo sapiens
Protein: recombinant enzyme, expression in Saccharomyces cerevisiae, enzyme catalyzes both 17alpha-hydroxylation and 17,20-lyase reaction which eliminates at C20,21 acetate to yield a C19 steroid
Substrates and products: 5alpha-pregnan-3,20-dione + NADPH + O2 -> 5alpha-pregnan-17alpha-ol-3,20-dione + NADP+ + H2O; 5alpha-pregnan-3alpha-ol-20-one + NADPH + O2 -> 5alpha-pregnan-3alpha,17alpha-diol-20-one + ?; enzyme also catalyzes 17,20-lyase reaction, EC4.1.2.30; pregnenolone + AH2 + O2 -> 17alpha-hydroxypregnenolone + A + H2O
KM: 0.018 mM for 5alpha-pregnan-3alpha-ol-20-one (pH 7.4)

Gilep, A.A.; Estabrook, R.W.; Usanov, S.A. Chimerogenesis in estimation of specificity and pathway directions for cytochrome P45017alpha catalyzed reactions (2004), Biochemistry (Moscow), 69, 364-375.
Organisms: Cavia porcellus
Protein: CYP17A1 (Q64410)
Substrates and products: enzyme effectively catalyzes hydroxylation reaction for both progesterone and pregnenolone, with 17alpha-hydroxyprogesterone, also 17,20-lyase activity is realized; pregnenolone + AH2 + O2 -> 17alpha-hydroxypregnenolone + A + H2O; progesterone + [reduced NADPH-hemoprotein reductase] + O2 -> 17alpha-hydroxyprogesterone + [oxidized NADPH-hemoprotein reductase] + H2O
Variants: chimeric constructions of enzyme from Bos taurus and from Cavia porcellus, structural element responsible for switching activity between DELTA4- or DELTA5-pathway is located in the region of polypeptide chain coded by exons II-V of CYP17 gene

Liu, Y.; Yao, Z.X.; Papadopoulos, V. Cytochrome P450 17alpha hydroxylase/17,20 lyase (CYP17) function in cholesterol biosynthesis: identification of squalene monooxygenase (epoxidase) activity associated with CYP17 in Leydig cells (2005), Mol. Endocrinol., 19, 1918-1931.
Organisms: Mus musculus
Protein: in addition to 17alphahydroxylase/17,20-lyase activity, enzyme can also act as squalene epoxidase
Source tissue: MA-10 cell (mouse tumor leydig cell defective in 17alphahydroxylase/17,20-lyase activity)
Variants: 17alphahydroxylase/17,20-lyase knock-down clone shows dramatically reducued human chorionic gonadotropin-induced progesterone formation and de novo synthesis of steroids. Addition of squalene epoxide, lanosterol, zymosterol, and desmosterol can rescue the hormone-induced progesterone formation

Naffin-Olivos, J.L.; Auchus, R.J. Human cytochrome b5 requires residues E48 and E49 to stimulate the 17,20-lyase activity of cytochrome P450c17 (2006), Biochemistry, 45, 755-762.
Organisms: Homo sapiens
Protein: bifunctional 17alpha-hydroxylase and 17,20-lyase in steroid biosynthesis
Activators (+): cytochrome b5 (specific stimulation of 17,20-lyase activity of enzyme, up to 10fold increase in lyase activity, while 17alpha-hydroxylase activity is little affected)

Owen, C.P.; Dhanani, S.; Patel, C.H.; Shahid, I.; Ahmed, S. Synthesis and biochemical evaluation of a range of potent benzyl imidazole-based compounds as potential inhibitors of the enzyme complex 17alpha-hydroxylase/17,20-lyase (P450(17alpha)) (2006), Bioorg. Med. Chem. Lett., 16, 4011-4015.
Organisms: Rattus norvegicus
Inhibitors (-): 1-(3,4-dichlorobenzyl)-1H-imidazole (50% inhibition of hydroxylase activity at 0.0122 mM, of 17,20-lyase activity at 0.0021 mM); 1-(3,5-dibromobenzyl)-1H-imidazole (50% inhibition of hydroxylase activity at 0.0259 mM, of 17,20-lyase activity at 0.00316 mM); 1-(3,5-dichlorobenzyl)-1H-imidazole (50% inhibition of hydroxylase activity at 0.0226 mM, of 17,20-lyase activity at 0.0033 mM); 1-(4-chlorobenzyl)-1H-imidazole (50% inhibition of hydroxylase activity at 0.0316 mM, of 17,20-lyase activity at 0.00281 mM); 1-(4-iodobenzyl)-1H-imidazole (50% inhibition of hydroxylase activity at 0.0110 mM, of 17,20-lyase activity at 0.00158 mM); 1-(4-nitrobenzyl)-1H-imidazole (50% inhibition of hydroxylase activity at 0.0254 mM, of 17,20-lyase activity at 0.0072 mM); ketoconazole (50% inhibition of hydroxylase activity at 0.00376 mM, of 17,20-lyase activity at 0.00166 mM)
Localisation: microsome

Patel, C.H.; Dhanani, S.; Owen, C.P.; Ahmed, S. Synthesis, biochemical evaluation and rationalisation of the inhibitory activity of a range of 4-substituted phenyl alkyl imidazole-based inhibitors of the enzyme complex 17alpha-hydroxylase/17,20-lyase (P450(17alpha)) (2006), Bioorg. Med. Chem. Lett., 16, 4752-4756.
Organisms: Rattus norvegicus
Inhibitors (-): 1-(4-bromobenzyl)-1H-imidazole (50% inhibition of hydroxylase activity at 0.0165 mM, of 17,20-lyase activity at 0.0028 mM); 1-(4-chlorobenzyl)-1H-imidazole (50% inhibition of hydroxylase activity at 0.0298 mM, of 17,20-lyase activity at 0.0049 mM); 1-[3-(4-bromophenyl)propyl]-1H-imidazole (50% inhibition of hydroxylase activity at 0.00295 mM, of 17,20-lyase activity at 0.00033 mM); 1-[3-(4-chlorophenyl)propyl]-1H-imidazole (50% inhibition of hydroxylase activity at 0.0058 mM, of 17,20-lyase activity at 0.00055 mM); 1-[3-(4-fluorophenyl)propyl]-1H-imidazole (50% inhibition of hydroxylase activity at 0.02781 mM, of 17,20-lyase activity at 0.00196 mM)
Localisation: microsome
Source tissue: testis

Flueck, C.E.; Yaworsky, D.C.; Miller, W.L. Effects of anticonvulsants on human p450c17 (17alpha-hydroxylase/17,20 lyase) and 3beta-hydroxysteroid dehydrogenase type 2 (2005), Epilepsia, 46, 444-448.
Organisms: Homo sapiens
Protein: recombinant enzyme
Activators (+): not activating: antiepileptic drugs valproic acid, carbamazepine, topiramate, lamotrigine
Inhibitors (-): not inhibitory: antiepileptic drugs valproic acid, carbamazepine, topiramate, lamotrigine
Application: medicine (women with epilepsy have a higher incidence of polycystronic ovary syndrome. At concentrations normally used in antiepileptic drug therapy, the drugs valproic acid, carbamazepine, topiramate, lamotrigine do not influence 17alpha-hydroxylase/17,20-lyase and 3beta-hydroxysteroid dehydrogenase type 2 activities)

Taniguchi, F.; Couse, J.F.; Rodriguez, K.F.; Emmen, J.M.; Poirier, D.; Korach, K.S. Estrogen receptor-alpha mediates an intraovarian negative feedback loop on thecal cell steroidogenesis via modulation of Cyp17a1 (cytochrome P450, steroid 17alpha-hydroxylase/17,20 lyase) expression (2007), FASEB J., 21, 586-595.
Organisms: Mus musculus
Source tissue: ovarian follicle (follicles cultured in vitro and lacking estrogen receptor alpha exhibit at late stage a markedly increased expression of steroid 17alpha-hydroxylase and secrete much greater amounts of androstenedione than control. They also exhibit increased testosterone synthesis. Estrogen receptor alpha functions as a repressor of steroid 17alpha-hydroxylase synthesis)

Souter, I.; Munir, I.; Mallick, P.; Weitsman, S.R.; Geller, D.H.; Magoffin, D.A. Mutagenesis of putative serine-threonine phosphorylation sites proximal to Arg255 of human cytochrome P450c17 does not selectively promote its 17,20-lyase activity (2006), Fertil. Steril., 85 Suppl 1, 1290-1299.
Organisms: Homo sapiens
Protein: recombinant enzyme
Variants: FLAG-tagged enzyme shows catalytic parameters undistinguishable from wild-type; S258A (significant decrease in both 17alpha-hydroxylase and 17,20-lyase activity); S258D (significant decrease in both 17alpha-hydroxylase and 17,20-lyase activity); T260D (significant decrease in both 17alpha-hydroxylase and 17,20-lyase activity)

Brooke, A.M.; Taylor, N.F.; Shepherd, J.H.; Gore, M.E.; Ahmad, T.; Lin, L.; Rumsby, G.; Papari-Zareei, M.; Auchus, R.J.; Achermann, J.C.; Monson, J.P. A novel point mutation in P450c17 (CYP17) causing combined 17alpha-hydroxylase/17,20-lyase deficiency (2006), J. Clin. Endocrinol. Metab., 91, 2428-2431.
Organisms: Homo sapiens
Protein: female patient with a malignant mixed germ cell tumor
Variants: R96Q (mutation identified in a female patient with a malignant mixed germ cell tumor. Mutation affects a key substrate-binding region and results in complete inactivity of enzyme)

Do Rego, J.L.; Tremblay, Y.; Luu-The, V.; Repetto, E.; Castel, H.; Vallarino, M.; Belanger, A.; Pelletier, G.; Vaudry, H. Immunohistochemical localization and biological activity of the steroidogenic enzyme cytochrome P450 17alpha-hydroxylase/C17, 20-lyase (P450C17) in the frog brain and pituitary (2007), J. Neurochem., 100, 251-268.
Organisms: Pelophylax lessonae
Protein: male frogs
Natural substrates and products: pregnenolone + AH2 + O2 -> 17alpha-hydroxypregnenolone + A + H2O; progesterone + AH2 + O2 -> 17alpha-hydroxyprogesterone + A + H2O
Inhibitors (-): ketoconazole
Source tissue: brain (telencephalon, diencephalon, mesencephalon, metencephalon. Immunoreactivity is almost exclusively located in neurons); brain (distribution in the telencephalon, diencephalon, mesencephalon and metencephalon, detailed expression analysis, overview); diencephalon; metencephalon; pars distalis (of pituitary); pars intermedia (of pituitary); pituitary gland (pars distalis, pars intermedia); pituitary gland (in the pars distalis and pars intermedia of the pituitary, detailed expression analysis, overview); telencephalon
pH optimum: 7.4 (assay at)
Temperature optimum: 24 °C (assay at)
Purification: native enzyme partially from brain microsomes
Names used: cytochrome P450 17alpha-hydroxylase/C17,20-lyase; P450c17

Lee, L.S.; Shu, W.J.; Wu, C.M.; Hsieh, C.H.; Chen, S.M.; Hu, C.J.; Chen, W.Y.; Chung, B.C. A novel compound heterozygous mutation of K494_V495 deletion plus R496L and D487_F489 deletion in extreme C-terminus of cytochrome P450c17 causes 17alpha-hydroxylase deficiency (2006), Mol. Cell. Endocrinol., 249, 16-20.
Organisms: Homo sapiens
Protein: female patient with enzyme deficiency
Variants: mutation of K494_V495 deletion plus R496L and D487_F489 deletion in extreme C-terminus of cytochrome P450c17 identified in a female patient results in complete loss of enzyme activity

Kolar, N.W.; Swart, A.C.; Mason, J.I.; Swart, P. Functional expression and characterisation of human cytochrome P45017alpha in Pichia pastoris (2007), J. Biotechnol., 129, 635-644.
Organisms: Homo sapiens
Natural substrates and products: 2 progesterone + 2 AH2 + 2 O2 -> 17alpha-hydroxyprogesterone + 16alpha-hydroxyprogesterone + 2 A + 2 H2O; the enzyme is is essential for the maintenance of normal male and female sexual characteristics, as well as the stress response and mineral balance in all mammals; pregnenolone + AH2 + O2 -> 17alpha-hydroxypregnenolone + A + H2O
Substrates and products: the enzyme catalyzes both the 17alpha-hydroxylation of C21-steroids, pregnenolone and progesterone, and the subsequent 17,20-lyase reaction, EC 4.1.2.30, cleaving the C17-C20 bond of 17alpha-hydroxylated intermediates, 17alpha-hydroxyprenenolone and 17alpha-hydroxyprogesterone to yield C19 androgens, dehydroepiandrosterone and androstenedione, respectively, overview
Cofactors: cytochrome P450; heme
Metals and ions: Fe2+
Localisation: membrane (bound)
Source tissue: adrenal gland; gonad
Cloning: functional expression of cytochrome P45017alpha in Pichia pastoris strain GS115, subcloning in Escherichia coli strain JM109
Purification: recombinant enzyme partially from Pichia pastoris strain GS115 by microsome preparation
Names used: CYP17; cytochrome P45017alpha

Pechurskaya, T.A.; Lukashevich, O.P.; Gilep, A.A.; Usanov, S.A. Engineering, expression, and purification of "soluble" human cytochrome P45017alpha and its functional characterization (2008), Biochemistry (Moscow), 73, 806-811.
Organisms: Homo sapiens
Natural substrates and products: CYP17 is a key enzyme in steroid hormone biosynthesis; pregnenolone + AH2 + O2 -> 17alpha-hydroxypregnenolone + A + H2O; progesterone + AH2 + O2 -> 17alpha-hydroxyprogesterone + A + H2O
Substrates and products: the bifunctional enzyme also exhibits 17,20-lyase activity converting 17alpha-hydroxypregnenolone to dehydroepiandrosterone-S, EC 4.1.2.30, overview
Cofactors: cytochrome P450; heme (computer model of the tertiary structure of the hemeprotein)
Metals and ions: Fe2+
Specific activity: 17alpha-hydroxylase and 17,20-lyase activity of recombinant wild-type and mutant enzymes
Localisation: membrane (bound)
Variants: construction of a soluble enzyme form by N-terminal truncations, CYP17mod containing hydrophilic FG-loop, a mutant with deleted hydrophobic N-terminal sequence DELTA23 and with a substituted cluster of hydrophobic amino acid residues in the region of the FG-loop, is mostly localized in the cytosolic fraction, replacement of hydrophobic amino acid residues in the FG-loop region does not change the metabolic profile during hydroxylation of steroids that is characteristic for wild type CYP17, overview
Subunits: modeling of the tertiary structure of CYP17
pH optimum: 7.2 (assay at)
Temperature optimum: 37 °C (assay at)
Cloning: expression of His-tagged wild-type and mutant enzymes in Escherichia coli strain JM109
Purification: recombinant His-tagged wild-type and mutant enzymes from Escherichia coli strain JM109 by anion exchange and nickel affinity chromatography, hydroxyapatite chromatography, and gel filtration
Names used: CYP17; cytochrome P45017alpha

Shet, M.S.; Fisher, C.W.; Tremblay, Y.; Belanger, A.; Conley, A.J.; Mason, J.I.; Estabrook, R.W. Comparison of the 17 alpha-hydroxylase/C17,20-lyase activities of porcine, guinea pig and bovine P450c17 using purified recombinant fusion proteins containing P450c17 linked to NADPH-P450 reductase (2007), Drug Metab. Rev., 39, 289-307.
Organisms: Bos taurus, Cavia porcellus, Sus scrofa
Natural substrates and products: the enzyme catalyzes the key branch point in the metabolic conversion of cholesterol either to androgens and estrogens, or to glucocorticoids [Cavia porcellus, Sus scrofa, Bos taurus]; pregnenolone + AH2 + O2 -> 17alpha-hydroxypregnenolone + A + H2O [Cavia porcellus, Sus scrofa, Bos taurus]; progesterone + AH2 + O2 -> 17alpha-hydroxyprogesterone + A + H2O [Cavia porcellus, Sus scrofa, Bos taurus]
Substrates and products: the bifunctional enzyme also exhibits 17,20-lyase activity converting 17alpha-hydroxypregnenolone to dehydroepiandrosterone-S, EC 4.1.2.30, overview [Cavia porcellus, Sus scrofa, Bos taurus]
Activators (+): cytochrome B5 does not affect the 17alpha-hydroxylase activity [Cavia porcellus, Sus scrofa, Bos taurus]
Specific activity: 0.058 µmol/min/mg (purified recombinant enzyme, activity with progesterone) [Cavia porcellus]; 0.1 µmol/min/mg (purified recombinant enzyme, activity with pregnenolone) [Cavia porcellus, Sus scrofa]; 0.125 µmol/min/mg (purified recombinant enzyme, activity with progesterone) [Sus scrofa]; 0.28 µmol/min/mg (purified recombinant enzyme, activity with pregnenolone) [Bos taurus]; 0.47 µmol/min/mg (purified recombinant enzyme, activity with progesterone) [Bos taurus]
Cloning: the P450c17 domain of the coding sequence is connected to a truncated form of rat NADPH-P450 reductase by a linker sequence encoding Ser-Thr, functional expression of fusion proteins in Escherichia coli [Cavia porcellus, Sus scrofa, Bos taurus]
Purification: recombinant fusion enzyme from Escherichia coli by 2',5'-ADP affinity chromatography [Cavia porcellus, Sus scrofa, Bos taurus]
Names used: 17 alpha-hydroxylase/C17,20-lyase [Cavia porcellus, Sus scrofa, Bos taurus]; cytochrome P450c17 [Cavia porcellus, Sus scrofa, Bos taurus]; P450c17 [Cavia porcellus, Sus scrofa, Bos taurus]

Tiosano, D.; Knopf, C.; Koren, I.; Levanon, N.; Hartmann, M.F.; Hochberg, Z.; Wudy, S.A. Metabolic evidence for impaired 17alpha-hydroxylase activity in a kindred bearing the E305G mutation for isolate 17,20-lyase activity (2008), Eur. J. Endocrinol., 158, 385-392.
Organisms: Homo sapiens
Natural substrates and products: pregnenolone + AH2 + O2 -> 17alpha-hydroxypregnenolone + A + H2O; progesterone + AH2 + O2 -> 17alpha-hydroxyprogesterone + A + H2O
Substrates and products: the bifunctional enzyme also exhibits 17,20-lyase activity converting 17alpha-hydroxypregnenolone to dehydroepiandrosterone-S, EC 4.1.2.30, overview
Variants: E305G (naturally occuring mutation, the active site mutant shows lack of 17,20-lyase activity and reduced 17alpha-hydroxylase activity compared to the wild-type, males homozygous show a phenotype with severe micropenis, perineal hypospadias, chordae, and bifid scrotum, while females show normal genitalia, genotyping of two families, overview)
Cloning: DNA and amino acid sequence determination and analysis of wild-type and mutant enzymes, genotyping
Names used: 17alpha-hydroxylase; CYP17A1

Beshay, V.E.; Havelock, J.C.; Sirianni, R.; Ye, P.; Suzuki, T.; Rainey, W.E.; Carr, B.R. The mechanism for protein kinase C inhibition of androgen production and 17alpha-hydroxylase expression in a theca cell tumor model (2007), J. Clin. Endocrinol. Metab., 92, 4802-4809.
Organisms: Homo sapiens
Natural substrates and products: the enzyme is required for androgen production, genetic regulation, overview
Inhibitors (-): c-fos is an activator protein-1 transcription factor involved in the regulation of CYP17 expression in theca cells, tetradecanoylphorbol acetate increases c-fos 37fold leading to complete suppression of the enzyme, overview
Source tissue: ovary; theca folliculi
Variants: reduced c-fos expression in polycystic ovary syndrome leads to reduced enzyme suppression, increased expression and activity resulting in increased androgen production
Names used: 17alpha-hydroxylase; 17alpha-hydroxylase 17,20 lyase; CYP17

Owen, C.P.; Shahid, I.; Olusanjo, M.S.; Patel, C.H.; Dhanani, S.; Ahmed, S. Synthesis, biochemical evaluation and rationalisation of the inhibitory activity of a range of phenyl alkyl imidazole-based compounds as potent inhibitors of the enzyme complex 17alpha-hydroxylase/17,20-lyase (P450(17alpha)) (2008), J. Steroid Biochem. Mol. Biol., 111, 117-127.
Organisms: Rattus norvegicus
Natural substrates and products: progesterone + AH2 + O2 -> 17alpha-hydroxyprogesterone + A + H2O
Inhibitors (-): 1-(10-phenyl-decyl)-1H-imidazole (65.2% inhibition at 0.01 mM); 1-(10-phenyldecyl)-1H-1,2,4-triazole (79.6% inhibition at 0.1 mM); 1-(2-phenyl-ethyl)-1H-imidazole (10.6% inhibition at 0.01 mM); 1-(2-phenylethyl)-1H-1,2,4-triazole (10.9% inhibition at 0.1 mM); 1-(3-phenyl-propyl)-1H-imidazole (23.4% inhibition at 0.01 mM); 1-(3-phenylpropyl)-1H-1,2,4-triazole (17.2% inhibition at 0.1 mM); 1-(4-phenyl-butyl)-1H-imidazole (40.7% inhibition at 0.01 mM); 1-(4-phenylbutyl)-1H-1,2,4-triazole (29% inhibition at 0.1 mM); 1-(5-phenyl-pentyl)-1H-imidazole (59.7% inhibition at 0.01 mM); 1-(5-phenylpentyl)-1H-1,2,4-triazole (55% inhibition at 0.1 mM); 1-(6-phenyl-hexyl)-1H-imidazole (61.3% inhibition at 0.01 mM); 1-(6-phenylhexyl)-1H-1,2,4-triazole (60.4% inhibition at 0.1 mM); 1-(7-phenyl-heptyl)-1H-imidazole (67.5% inhibition at 0.01 mM); 1-(7-phenylheptyl)-1H-1,2,4-triazole (73.2% inhibition at 0.1 mM); 1-(8-phenyl-octyl)-1H-imidazole (70.2% inhibition at 0.01 mM); 1-(8-phenyloctyl)-1H-1,2,4-triazole (76.6% inhibition at 0.1 mM); 1-(9-phenyl-nonyl)-1H-imidazole (64.5% inhibition at 0.01 mM); 1-(9-phenylnonyl)-1H-1,2,4-triazole (79.1% inhibition at 0.1 mM); 1-benzyl-1H-1,2,4-triazole (6.8% inhibition at 0.1 mM); 1-benzyl-1H-imidazole (13.5% inhibition at 0.01 mM); ketoconazole (61.5% inhibition at 0.01 mM)
IC50: 0.00011 mM for 1-(9-phenyl-nonyl)-1H-imidazole (pH 7.4, 37°C); 0.00025 mM for 1-(8-phenyl-octyl)-1H-imidazole (pH 7.4, 37°C); 0.00032 mM for 1-(7-phenyl-heptyl)-1H-imidazole (pH 7.4, 37°C); 0.0009 mM for 1-(6-phenyl-hexyl)-1H-imidazole (pH 7.4, 37°C); 0.0018 mM for 1-(10-phenyl-decyl)-1H-imidazole (pH 7.4, 37°C); 0.0022 mM for 1-(5-phenyl-pentyl)-1H-imidazole (pH 7.4, 37°C); 0.0038 mM for ketoconazole (pH 7.4, 37°C); 0.0087 mM for 1-(4-phenyl-butyl)-1H-imidazole (pH 7.4, 37°C); 0.031 mM for 1-(3-phenyl-propyl)-1H-imidazole (pH 7.4, 37°C); 0.1542 mM for 1-benzyl-1H-imidazole (pH 7.4, 37°C)
Localisation: membrane; microsome
Source tissue: testis
pH optimum: 7.4 (assay at)
Temperature optimum: 37 °C (assay at)
Names used: 17alpha-hydroxylase; 17alpha-hydroxylase/17,20-lyase; 17alpha-OHase; P450(17alpha)

Pattison, J.C.; Saltzman, W.; Abbott, D.H.; Hogan, B.K.; Nguyen, A.D.; Husen, B.; Einspanier, A.; Conley, A.J.; Bird, I.M. Gender and gonadal status differences in zona reticularis expression in marmoset monkey adrenals: Cytochrome b5 localization with respect to cytochrome P450 17,20-lyase activity (2007), Mol. Cell. Endocrinol., 265-266, 93-101.
Organisms: Homo sapiens, Rattus norvegicus
Natural substrates and products: pregnenolone + AH2 + O2 -> 17alpha-hydroxypregnenolone + A + H2O [Homo sapiens, Rattus norvegicus]; progesterone + AH2 + O2 -> 17alpha-hydroxyprogesterone + A + H2O [Homo sapiens, Rattus norvegicus]
Inhibitors (-): 1-(1-(4-thiophen-3-yl-phenyl)ethyl)-1H-imidazole [Rattus norvegicus]; 1-(1-(4-thiophen-3-yl-phenyl)propyl)-1H-imidazole [Rattus norvegicus]; 1-(1-[4-[5-(methylsulfanyl)thiophen-2-yl]phenyl]propyl)-1H-imidazole [Homo sapiens]; 1-(1H-imidazol-5-yl)-2-methyl-1-(4-thiophen-3-ylphenyl)propan-1-ol [Homo sapiens]; 1-(4-furan-3-ylbenzyl)-1H-imidazole [Homo sapiens]; 1-[(4-phenylthiophen-2-yl)methyl]-1H-imidazole [Homo sapiens]; 1-[1-(4-thiophen-3-ylphenyl)ethyl]-1H-imidazole [Homo sapiens]; 1-[1-(4-thiophen-3-ylphenyl)propyl]-1H-imidazole [Homo sapiens]; 1-[1-[2-fluoro-4-(4-methylthiophen-3-yl)phenyl]propyl]-1H-imidazole [Homo sapiens]; 1-[1-[4-(2-chlorothiophen-3-yl)phenyl]propyl]-1H-imidazole [Homo sapiens]; 1-[1-[4-(3,4-difluorophenyl)thiophen-2-yl]propyl]-1H-imidazole [Homo sapiens]; 1-[1-[4-(4-methylthiophen-3-yl)phenyl]propyl]-1H-imidazole [Homo sapiens]; 1-[4-(4-methylthiophen-3-yl)benzyl]-1H-imidazole [Homo sapiens]; 1-[4-[5-(methylsulfanyl)thiophen-2-yl]benzyl]-1H-imidazole [Homo sapiens]; 1-[[4-(3,4-difluorophenyl)thiophen-2-yl]methyl]-1H-imidazole [Homo sapiens]; 1-[[4-(3,4-dimethoxyphenyl)thiophen-2-yl]methyl]-1H-imidazole [Homo sapiens]; 1-[[4-(3-methoxyphenyl)thiophen-2-yl]methyl]-1H-imidazole [Homo sapiens]; 1-[[4-(4-fluorophenyl)thiophen-2-yl]methyl]-1H-imidazole [Homo sapiens]; 1-[[4-(4-methoxyphenyl)thiophen-2-yl]methyl]-1H-imidazole [Homo sapiens]; 2-(chloromethyl)-5-[4-(1H-imidazol-1-ylmethyl)phenyl]pyridine [Homo sapiens]; 2-fluoro-5-[4-(1H-imidazol-1-ylmethyl)phenyl]pyridine [Homo sapiens]; 3-[4-(1H-imidazol-1-ylmethyl)phenyl]pyridine [Homo sapiens]; 4-[4-[1-(1H-imidazol-1-yl)ethyl]phenyl]morpholine [Homo sapiens]; 5-[4-(1H-imidazol-1-ylmethyl)phenyl]pyrimidine [Homo sapiens]; abiraterone [Homo sapiens, Rattus norvegicus]; ketoconazole [Homo sapiens]; synthesis and inhibitory potency of inhibitors, inhibitor molecular modelling studies, ligand binding modes, overview [Homo sapiens]; synthesis and inhibitory potency of inhibitors, overview [Rattus norvegicus]
IC50: 0.000072 mM for abiraterone [Homo sapiens]; 0.00022 mM for abiraterone [Rattus norvegicus]; 0.00278 mM for ketoconazole [Homo sapiens]
Localisation: microsome [Homo sapiens, Rattus norvegicus]
Source tissue: testis [Rattus norvegicus]
Cloning: co-expression of CYP17 and NADPH-P450 reductase in Escherichia coli, expression of the enzyme in insect cells via baculovirus transfection [Homo sapiens]
Names used: CYP17 [Homo sapiens, Rattus norvegicus]

Hu, Q.; Negri, M.; Jahn-Hoffmann, K.; Zhuang, Y.; Olgen, S.; Bartels, M.; Mueller-Vieira, U.; Lauterbach, T.; Hartmann, R.W. Synthesis, biological evaluation, and molecular modeling studies of methylene imidazole substituted biaryls as inhibitors of human 17alpha-hydroxylase-17,20-lyase (CYP17)--part II: Core rigidification and influence of substituents at the methylene bridge (2008), Bioorg. Med. Chem., 16, 7715-7727.
Organisms: Homo sapiens
Protein: gene CYP17
Natural substrates and products: pregnenolone + AH2 + O2 -> 17alpha-hydroxypregnenolone + A + H2O; progesterone + [reduced NADPH-hemoprotein reductase] + O2 -> 17alpha-hydroxyprogesterone + [oxidized NADPH-hemoprotein reductase] + H2O
Inhibitors (-): 1-((4'-(trifluoromethyl)biphenyl-4-yl)methyl)-1H-imidazole; 1-((9H-fluoren-2-yl)ethyl)-1H-imidazole; 1-((9H-fluoren-2-yl)methyl)-1H-imidazole; 1-(1-(4'-(methylsulfanyl)biphenyl-4-yl)propyl)-1H-imidazole; 1-(1-(4'-(trifluoromethoxy)biphenyl-4-yl)propyl)-1H-imidazole; 1-(1-(4'-ethylbiphenyl-4-yl)propyl)-1H-imidazole; 1-(1-(4'-fluorobiphenyl-4-yl)allyl)-1H-imidazole; 1-(1-(4'-methylbiphenyl-4-yl)propyl)-1H-imidazole; 1-(1-(biphenyl-4-yl)allyl)-1H-imidazole; 1-(1-biphenyl-4-yl-2,2-dimethyl-propyl)-1H-imidazole; 1-(1-biphenyl-4-yl-2-methyl-propyl)-1H-imidazole; 1-(1-biphenyl-4-yl-2-phenyl-ethyl)-1H-imidazole; 1-(1-biphenyl-4-yl-2-phenyl-methyl)-1H-imidazole; 1-(1-biphenyl-4-yl-3-methyl-butyl)-1H-imidazole; 1-(1-biphenyl-4-yl-butyl)-1H-imidazole; 1-(1-biphenyl-4-yl-cyclohexyl-methyl)-1H-imidazole; 1-(1-biphenyl-4-yl-pentyl)-1H-imidazole; 1-(1-biphenyl-4-yl-propyl)-1H-imidazole; 1-(1-bis-biphenyl-4-yl-methyl)-1H-imidazole; 1-(2-(4'-fluorobiphenyl-4-yl)propan-2-yl)-1H-imidazole; 1-(3-(4'-fluorobiphenyl-4-yl)pentan-3-yl)-1H-imidazole; 1-(3-chloro-1-(4'-fluorobiphenyl-4-yl)propyl)-1H-imidazole; 1-(bis-biphenyl-4-yl-methyl)-1H-imidazole; 1-[1-(4'-fluoro-biphenyl-4-yl)-propyl]-1H-imidazole; 1-[1-(4'-fluoro-biphenyl-4-yl)propyl]-1H-imidazole; 1-[1-(7-fluoro-9H-fluoren-2-yl)-ethyl]-1H-imidazole; 1-[1-(7-fluoro-9H-fluoren-2-yl)ethyl]-1H-imidazole; 2-(1-(1H-imidazol-1-yl)ethyl)-7-fluoro-9H-carbazole; 2-(1-imidazol-1-yl-ethyl)-9H-carbazole; 3-(4'-fluorobiphenyl-4-yl)-3-(1H-imidazol-1-yl)propan-1-ol; 4'-(1-(1H-imidazol-1-yl)propyl)biphenyl-4-carbonitrile; 4'-(1H -imidazol-1-yl-propyl)-biphenyl-4-ol; 4'-(1H-imidazol-1-yl-propyl)-biphenyl-4-ol; 4-[4'-(1H-imidazol-1-yl-propyl)-biphenyl-4-yl]-morpholine; 7-(1-(1H-imidazol-1-yl)ethyl)-9H-fluoren-2-ol; abiraterone; diethyl-[4'-(1H-imidazol-1-yl-propyl)-biphenyl-4-yl]-amine; ketoconazole; molecular modelling and docking studies, overview; N-[4'-(1H-imidazol-1-yl-propyl)-biphenyl-4-yl]-acetamide; [4'-(1H-imidazol-1-yl-propyl)-biphenyl-4-yl]-carbamic acid tert-butyl ester; [4'-(1H-imidazol-1-yl-propyl)-biphenyl-4-yl]-dimethyl-amine; [4'-(1H-imidazol-1-yl-propyl)-biphenyl-4-yl]-dimethylamine
Ki: 0.000072 mM for abiraterone; 0.000099 mM for 7-(1-(1H-imidazol-1-yl)ethyl)-9H-fluoren-2-ol; 0.000112 mM for 1-((9H-fluoren-2-yl)ethyl)-1H-imidazole; 0.000118 mM for 2-(1-(1H-imidazol-1-yl)ethyl)-7-fluoro-9H-carbazole; 0.000168 mM for 1-[1-(7-fluoro-9H-fluoren-2-yl)ethyl]-1H-imidazole; 0.000282 mM for 2-(1-imidazol-1-yl-ethyl)-9H-carbazole; 0.0003 mM for 1-(1-biphenyl-4-yl-pentyl)-1H-imidazole; 0.00031 mM for 1-(1-biphenyl-4-yl-2-methyl-propyl)-1H-imidazole; 0.000345 mM for 1-[1-(4'-fluoro-biphenyl-4-yl)propyl]-1H-imidazole; 0.000375 mM for 4'-(1H-imidazol-1-yl-propyl)-biphenyl-4-ol; 0.000388 mM for 1-((9H-fluoren-2-yl)methyl)-1H-imidazole; 0.00045 mM for 1-(1-biphenyl-4-yl-propyl)-1H-imidazole; 0.00046 mM for 1-(1-biphenyl-4-yl-2,2-dimethyl-propyl)-1H-imidazole; 0.00058 mM for 1-(1-biphenyl-4-yl-butyl)-1H-imidazole; 0.000756 mM for 1-(3-chloro-1-(4'-fluorobiphenyl-4-yl)propyl)-1H-imidazole; 0.00078 mM for 1-(1-biphenyl-4-yl-2-phenyl-ethyl)-1H-imidazole; 0.00079 mM for 1-(1-biphenyl-4-yl-2-phenyl-methyl)-1H-imidazole; 0.00105 mM for 1-(1-biphenyl-4-yl-cyclohexyl-methyl)-1H-imidazole; 0.0013 mM for 1-(3-(4'-fluorobiphenyl-4-yl)pentan-3-yl)-1H-imidazole; 0.0014 mM for 1-(1-(biphenyl-4-yl)allyl)-1H-imidazole; 0.0017 mM for [4'-(1H-imidazol-1-yl-propyl)-biphenyl-4-yl]-carbamic acid tert-butyl ester; 0.002 mM for 1-(1-(4'-ethylbiphenyl-4-yl)propyl)-1H-imidazole (more than 0.002000); 0.0021 mM for 1-(1-biphenyl-4-yl-3-methyl-butyl)-1H-imidazole; 0.0022 mM for 4-[4'-(1H-imidazol-1-yl-propyl)-biphenyl-4-yl]-morpholine; 0.0023 mM for 1-(1-bis-biphenyl-4-yl-methyl)-1H-imidazole; 0.00278 mM for ketoconazole; 0.0031 mM for 1-(1-(4'-(methylsulfanyl)biphenyl-4-yl)propyl)-1H-imidazole (more than 0.003100); 0.0038 mM for 1-(2-(4'-fluorobiphenyl-4-yl)propan-2-yl)-1H-imidazole; 0.005 mM for 1-((4'-(trifluoromethyl)biphenyl-4-yl)methyl)-1H-imidazole (more than 0.005000); 0.005 mM for 1-(1-(4'-(trifluoromethoxy)biphenyl-4-yl)propyl)-1H-imidazole (more than 0.005000); 0.005 mM for 4'-(1-(1H-imidazol-1-yl)propyl)biphenyl-4-carbonitrile (more than 0.005000); 0.005 mM for 1-(1-(4'-methylbiphenyl-4-yl)propyl)-1H-imidazole (more than 0.005000); 0.005 mM for diethyl-[4'-(1H-imidazol-1-yl-propyl)-biphenyl-4-yl]-amine (more than 0.005000); 0.005 mM for N-[4'-(1H-imidazol-1-yl-propyl)-biphenyl-4-yl]-acetamide (more than 0.005000); 0.005 mM for 3-(4'-fluorobiphenyl-4-yl)-3-(1H-imidazol-1-yl)propan-1-ol (more than 0.005000); 0.005 mM for 1-(1-(4'-fluorobiphenyl-4-yl)allyl)-1H-imidazole (more than 0.005000); 0.005 mM for [4'-(1H-imidazol-1-yl-propyl)-biphenyl-4-yl]-dimethyl-amine (more than 0.005000)